Tmem258 (MGI:MGI:1916288)
GO-CAM causal activity model. Organism: Mus musculus.

Annotated activities:
- Tmem258 acts causally upstream of or within protein N-linked glycosylation [mutant phenotype: PMID 27974209]
- Tmem258 acts causally upstream of or within inflammatory response (occurs in cellular_component; occurs in intestine) [mutant phenotype: PMID 27974209]
- Tmem258 acts causally upstream of or within response to endoplasmic reticulum stress (occurs in cellular_component; occurs in intestinal epithelial cell) [mutant phenotype: PMID 27974209]
- Tmem258 acts causally upstream of or within epithelial cell apoptotic process (occurs in cellular_component; occurs in intestinal epithelial cell) [mutant phenotype: PMID 27974209]
- Tmem258 acts causally upstream of or within protein secretion (input serine protease inhibitor complex) [sequence orthology: PMID 27974209]
- Tmem258 has oligosaccharyltransferase complex binding [direct assay: PMID 27974209]
Other statements:
- Tmem258 (located in endoplasmic reticulum) [sequence orthology: PMID 27974209]